(-)-gamma-cadinene synthase [(2Z,6E)-farnesyl diphosphate cyclizing]
Rhea reaction RHEA:28639

Enzyme classification: EC 4.2.3.62, (-)-gamma-cadinene synthase [(2Z,6E)-farnesyl diphosphate cyclizing]
Equation: (2Z,6E)-farnesyl diphosphate = (-)-gamma-cadinene + diphosphate
Left side:
- (2Z,6E)-farnesyl diphosphate [2-cis,6-trans-farnesyl diphosphate(3−)]: CHEBI:162247; formula C15H25O7P2, charge -3; SMILES CC(C)=CCC/C(C)=C/CC/C(C)=C\COP(=O)([O-])OP(=O)([O-])[O-]
Right side:
- (-)-gamma-cadinene [(−)-γ-cadinene]: CHEBI:63203; formula C15H24, charge 0; SMILES C=C1CC[C@H](C(C)C)[C@H]2C=C(C)CC[C@H]12
- diphosphate [diphosphate(3−)]: CHEBI:33019; formula HO7P2, charge -3; SMILES O=P([O-])([O-])OP(=O)([O-])O
Reaction SMILES (left to right): CC(C)=CCC/C(C)=C/CC/C(C)=C\COP(=O)([O-])OP(=O)([O-])[O-]>>[H][C@]12CCC(C)=C[C@]1([H])[C@@H](C(C)C)CCC2=C.O=P([O-])([O-])OP(=O)([O-])O
Status: approved, chemically balanced.
Cross-references: MetaCyc RXN-11906; KEGG R09610
Comment: Published in: Nabeta, K., Fujita, M., Komuro, K., Katayama, K., and Takasawa, T. In vitro biosynthesis of cadinanes by cell-free extracts of cultured cells of Heteroscyphus planus. J. Chem. Soc., Perkin Trans. 1 (1997) 2065–2070.
Specific form of: (2Z,6E)-farnesyl diphosphate = gamma-cadinene + diphosphate (RHEA:68848)

Enzymes curated in Swiss-Prot (1 proteins, 1 organisms):
- Chitinophaga pinensis (strain ATCC 43595 / DSM 2588 / LMG 13176 / NBRC 15968 / NCIMB 11800 / UQM 2034): Cpin_4730, (-)-gamma-cadinene synthase ((2Z,6E)-farnesyl diphosphate cyclizing) (C7PLV2; experimental; PMID:23307484, PMID:27666571, PMID:27829890)

Literature: PMID:27666571, PMID:27829890, PMID:23307484
